MNXR194186: reaction in the MetaNetX namespace

Reaction: (13Z)-docosenoyl-CoA + sphing-4-enine = H(+) + N-(13Z-docosenoyl)-sphing-4-enine + CoA
Mass and charge balanced.

The same reaction in each source database:
- Rhea 64044: (13Z)-docosenoyl-CoA + sphing-4-enine = N-(13Z-docosenoyl)-sphing-4-enine + CoA + H(+)
